Organism: Nitrobacter winogradskyi (strain ATCC 25391 / DSM 10237 / CIP 104748 / NCIMB 11846 / Nb-255)

Sub-pathway: hydrogen sulfide from sulfite (NADPH route)
Step 1 of 1: Sulfite reductase [NADPH] hemoprotein beta-component, gene cysI (Nwi_0591), UniProt Q3SV33, EC 1.8.1.2
  hydrogen sulfide + 3 NADP(+) + 3 H2O = sulfite + 3 NADPH + 4 H(+) [RHEA:13801]
  Cofactors: siroheme, [4Fe-4S] cluster
  Function: Component of the sulfite reductase complex that catalyzes the 6-electron reduction of sulfite to sulfide. This is one of several activities required for the biosynthesis of L-cysteine from sulfate.
  Evidence for the pathway: by sequence model

Pathway: hydrogen sulfide biosynthesis (sulfur metabolism) in Nitrobacter winogradskyi (strain ATCC 25391 / DSM 10237 / CIP 104748 / NCIMB 11846 / Nb-255).
